N-Acetyl-D-phenylalanine
KEGG compound C05620

[Properties]
- Formula: C11H13NO3
- Exact mass: 207.0895
- Mol weight: 207.23

[Reactions]
- Acetyl-CoA + D-Phenylalanine <=> CoA + N-Acetyl-D-phenylalanine (R03903, EC 2.3.1.36)

[Pathways]
- D-Amino acid metabolism (map00470)
- Metabolic pathways (map01100)

[Cross-references]
- CAS: 10172-89-1
- PubChem: 7938
- ChEBI: 28203
- NIKKAJI: J207.899F
